# translation initiation factor eIF-2B subunit alpha
KEGG ortholog K03239
Symbol: EIF2B1

## Pathways
Integrated stress response (ISR) signaling pathway (map04156)
Herpes simplex virus 1 infection (map05168)

## Diseases
Leukoencephalopathy with vanishing white matter (H00869)

## Functional classification
KEGG Orthology (KO) > Brite Hierarchies > Protein families: genetic information processing > Translation factors
Translation factors > Eukaryotic type > Initiation factors > eIF-2B

## Genes in model organisms
Homo sapiens (human): EIF2B1
Mus musculus (house mouse): Eif2b1
Drosophila melanogaster (fruit fly): eIF2Balpha
Caenorhabditis elegans (nematode): eif-2Balpha
Saccharomyces cerevisiae (budding yeast): GCN3
Arabidopsis thaliana (thale cress): AT1G53880, AT1G53900, AT1G72340
Rattus norvegicus (rat): Eif2b1
Danio rerio (zebrafish): eif2b1
Schizosaccharomyces pombe (fission yeast): gcn3
Oryza sativa japonica (Japanese rice): 4352258

## Cross-references
COG: COG0182
GO: 0003743

## References
Pavitt GD et al. eIF2 independently binds two distinct eIF2B subcomplexes that catalyze and regulate guanine-nucleotide exchange. Genes Dev 12:514-26 (1998) PMID:9472020
Flowers KM et al. Molecular cloning and characterization of cDNA encoding the alpha subunit of the rat protein synthesis initiation factor eIF-2B. Proc Natl Acad Sci U S A 92:4274-8 (1995) PMID:7753796
